MNXR207270: reaction in the MetaNetX namespace

Reaction: hydrogencarbonate (MNXM1094693) [side 1] + prostaglandin A1 (MNXM1108266) [side 2] + S-Glutathionyl-Ethacrynic-Acid (MNXM1372797) [side 1] = hydrogencarbonate (MNXM1094693) [side 2] + prostaglandin A1 (MNXM1108266) [side 1] + S-Glutathionyl-Ethacrynic-Acid (MNXM1372797) [side 2]
Mass and charge balanced. Transport between compartments.
Compounds:
- hydrogencarbonate (MNXM1094693; chebi:17544), CHO3, charge -1, SMILES [H]OC(=O)[O-]
- prostaglandin A1 (MNXM1108266; chebi:57398), C20H31O4, charge -1, SMILES CCCCC[C@H](O)/C=C/[C@H]1C=CC(=O)[C@@H]1CCCCCCC(=O)[O-]
- S-Glutathionyl-Ethacrynic-Acid (MNXM1372797; vmhM:HC02201), C23H25Cl2N3O9S, charge -1, SMILES C=C(CC)C(=O)C1=C(Cl)C(Cl)=C(OCC(=O)SC[C@H](N=C([O-])CCC(N)C([O])=O)C(O)=NCC(=O)O)C=C1

The same reaction in each source database:
- VMH r2259: Bicarbonate [cytosol] + S-Glutathionyl-Ethacrynic-Acid [cytosol] + prostaglandin A1(1-) [extracellular] => Bicarbonate [extracellular] + S-Glutathionyl-Ethacrynic-Acid [extracellular] + prostaglandin A1(1-) [cytosol]
